dTMP de novo biosynthesis (mitochondrial)

Organisms with evidence: Arabidopsis thaliana, Saccharomyces cerevisiae, Homo sapiens, Mycoplasmoides pneumoniae M129, Hyphomicrobium methylovorum, Escherichia coli str. K-12 substr. MG1655, Sinorhizobium meliloti 1021, Methylorubrum extorquens AM1, Lathyrus oleraceus, Mycobacterium tuberculosis H37Rv, Glycine max, Methanocaldococcus jannaschii, Thermotoga maritima
Source: MetaCyc

Steps:
1. L-serine + a tetrahydrofolate <=> glycine + a 5,10-methylenetetrahydrofolate + H2O (EC 2.1.2.1; GLYOHMETRANS-RXN)
   enzyme: serine hydroxymethyltransferase [Arabidopsis thaliana], encoded by SHM1 (At4g37930)
   enzyme: serine hydroxymethyltransferase [Saccharomyces cerevisiae], encoded by SHM2 (YLR058C), SHM1 (YBR263W)
   enzyme: 5,10-methylenetetrahydrofolate:glycine hydroxymethyltransferase, gene not recorded (protein serine hydroxymethyltransferase)
   enzyme: serine hydroxymethyltransferase, gene not recorded (protein serine hydroxymethyltransferase subunit); cofactors: a tetrahydrofolate; inhibited by glyoxylate, pyridoxal 5'-phosphate, Na+, K+, Ca2+
   enzyme: serine hydroxymethyltransferase [Homo sapiens], encoded by SHMT2 (P34897); located in mitochondrion
   enzyme: serine hydroxymethyltransferase [Mycoplasma pneumoniae], encoded by glyA (MPN_576); located in cytosol
   enzyme: serine hydroxymethyltransferase [Homo sapiens], encoded by SHMT1 (P34896); located in cytosol
   enzyme: serine hydroxymethyltransferase, gene not recorded
   enzyme: serine hydroxymethyltransferase [Hyphomicrobium methylovorum], encoded by glyA (P34895); cofactors: pyridoxal 5'-phosphate
   enzyme: 5,10-methylenetetrahydrofolate:glycine hydroxymethyltransferase [Escherichia coli], encoded by glyA (b2551); cofactors: pyridoxal 5'-phosphate; inhibited by methylmethanethiosulfonate, 5,5'-dithio-bis-2-nitrobenzoate, chloride (competitive), D-alanine; located in cytosol
   enzyme: serine hydroxymethyltransferase, gene not recorded; cofactors: pyridoxal 5'-phosphate; inhibited by pyridoxamine 5'-phosphate
   enzyme: serine hydroxymethyltransferase [Sinorhizobium meliloti], encoded by glyA1 (R01208); cofactors: pyridoxal 5'-phosphate
   enzyme: 5,10-methylenetetrahydrofolate:glycine hydroxymethyltransferase [Methylobacterium extorquens], encoded by glyA; located in cytosol
   follows step 3
2. a 5,10-methylenetetrahydrofolate + dUMP => dTMP + a 7,8-dihydrofolate (EC 2.1.1.45; THYMIDYLATESYN-RXN)
   enzyme: thymidylate synthase [Escherichia coli], encoded by thyA (b2827); cofactors: Mg2+; activated by 2-mercaptoethanol; inhibited by a 5,10-methylenetetrahydrofolate (competitive); located in cytosol
   enzyme: 5,10-methylenetetrahydrofolate:dUMP C-methyltransferase [Pisum sativum], encoded by dhfrts1 (Q8L6F0)
   enzyme: dTMP synthase [Mycobacterium tuberculosis], encoded by thyA (Rv2764c); inhibited by 1843U89, F-dUMP
   enzyme: thymidylate synthase [Glycine max], encoded by DHFR-TS (P51820)
   enzyme: thymidylate synthase [Methanocaldococcus jannaschii], encoded by MJ0757
   enzyme: thymidylate synthase [Homo sapiens], encoded by TYMS (OK/SW-cl.29)
3. a 7,8-dihydrofolate + NADPH + H+ => a tetrahydrofolate + NADP+ (EC 1.5.1.3; DIHYDROFOLATEREDUCT-RXN)
   enzyme: dihydrofolate reductase [Thermotoga maritima], encoded by dyrA (TM_1641); activated by Na+, urea, K+; inhibited by Ca2+, trimethoprim, methotrexate
   enzyme: dihydrofolate reductase [Escherichia coli], encoded by folA (b0048); inhibited by 1-(p-butylphenyl)-2,2-dimethyl-4,6-diamino-1,2-dihydro-s-triazine, Ba2+, Mg2+, spermine, cadaverine, trimethoprim (competitive), 2,4-diamino-6-ethyl-5,3'-(2-trifluoromethyl-4-sulphonamidophenoxy)prop-1'-yloxypyrimidine, 5-[[4-methoxy-3-(phenylmethoxy)phenyl]methyl]-2,4-pyrimidinediamine, putrescine, Cs+, pyrimethamine (competitive), 1,4-bis-{[N-(1-imino-1-guanidino-methyl)]sulfanylmethyl}-3,6-dimethyl-benzene (competitive), Rb+, Na+, 2,4-diamino-6-ethyl-5,3'-(2-trifluoromethylphenoxy)prop-1'-yloxypyrimidine (competitive), methotrexate (competitive), 2,4-diamino-6-methyl-5,3'-(3-trifluoromethylphenoxy)prop-1'-yloxypyrimidine (competitive), K+, 2,4-diamino-6-methyl-5,3'-(3-nitrophenoxy)prop-1'-yloxypyrimidine (competitive), ethylenediamine, 2,4-diamino-6-methyl-5,3'-(2-trifluoromethylphenoxy)prop-1'-yloxypyrimidine (competitive), 2,4-diamino-6-ethyl-5,3'-(2-cyclohexylphenoxy)prop-1'-yloxypyrimidine (competitive), Ca2+, spermidine; located in cytosol
   enzyme: dihydrofolate reductase [Pisum sativum], encoded by dhfrts1 (Q8L6F0); inhibited by methotrexate
   enzyme: dihydrofolate reductase [Glycine max], encoded by DHFR-TS (P51820)
   enzyme: dihydrofolate reductase [Escherichia coli], encoded by folM (b1606); inhibited by methotrexate (competitive); located in cytosol
   enzyme: dihydrofolate reductase [Homo sapiens], encoded by DHFR (P00374), DHFRL1 (Q86XF0)

Genes (16): SHM1, SHM2, SHMT2, glyA, SHMT1, glyA1, thyA, dhfrts1, DHFR-TS, MJ0757, TYMS, dyrA, folA, folM, DHFR, DHFRL1

Identifier: PWY66-385
Pathway class: Nucleoside and Nucleotide Biosynthesis
Expected taxonomic range: Eukaryota
